SEC61B: innate immunity interactions
Curated in InnateDB. Organism: Homo sapiens.

CFTR interacts with SEC61B (physical association). coimmunoprecipitation, epithelial cell, cervical cancer cell line, PMID 9792704
SEC61B interacts with SSR2 (physical association). anti tag coimmunoprecipitation, kidney cell line, PMID 18724357